YNCB0006W (SGD:S000006720)
Organism: Saccharomyces cerevisiae S288C
Type: Gene Ontology causal activity model

Annotated activities:
- YNCB0006W acts in regulation of translation in response to stress [direct assay: PMID 27609601]
- YNCB0006W acts in translational elongation [curator inference: PMID 9023104]
- YNCB0006W has ribosome binding [direct assay: PMID 27609601]
- YNCB0006W has translation repressor activity [direct assay: PMID 27609601]
- YNCB0006W has triplet codon-amino acid adaptor activity [match to sequence model: PMID 9023104]
Other statements:
- YNCB0006W (located in cytosol) [curator inference: PMID 9023104]